benzo(g)chrysene
Rattus norvegicus, Comparative Toxicogenomics Database, MeSH C100422

Benzo(g)chrysene results in increased activity of protein:
- Ahr (PMID 28104439)

Benzo(g)chrysene results in increased expression of protein:
- Cyp1a1 (PMID 28104439)

Benzo(g)chrysene results in increased phosphorylation of protein:
- Tp53 (PMID 17961608)

Interactions in context:
- benzo(g)chrysene affects the reaction [Benzo(a)pyrene binds to AHR protein] (PMID 29471110)

Effects on cell and tissue processes:
- benzo(g)chrysene results in increased glutathione derivative biosynthetic process, in Liver (PMID 28104439)
- [benzo(g)chrysene results in increased glutathione derivative biosynthetic process] which results in increased glutathionylation of 2,4-dinitrobenzene, in Liver (PMID 28104439)
- [benzo(g)chrysene results in increased glutathione derivative biosynthetic process] which results in increased glutathionylation of 4-Chloro-7-nitrobenzofurazan, in Liver (PMID 28104439)
